Glucose
Ovis aries, Comparative Toxicogenomics Database, MeSH D005947

Glucose results in decreased activity of protein:
- PTGS1 (PMID 27083140)

Interactions in context:
- Colforsin promotes the reaction [Epinephrine promotes the reaction [SLC5A1 protein results in increased uptake of Glucose]] (PMID 12042442)
- Epinephrine promotes the reaction [SLC5A1 protein results in increased uptake of Glucose] (PMID 12042442)
- Isoproterenol promotes the reaction [Epinephrine promotes the reaction [SLC5A1 protein results in increased uptake of Glucose]] (PMID 12042442)
- N-(2-(4-bromocinnamylamino)ethyl)-5-isoquinolinesulfonamide inhibits the reaction [Epinephrine promotes the reaction [SLC5A1 protein results in increased uptake of Glucose]] (PMID 12042442)
- Phlorhizin inhibits the reaction [SLC5A1 protein results in increased uptake of Glucose] (PMID 12042442)
- SLC5A1 protein results in increased uptake of Glucose (PMID 12042442)
- Terbutaline promotes the reaction [Epinephrine promotes the reaction [SLC5A1 protein results in increased uptake of Glucose]] (PMID 12042442)
